Pathway figure: Glycolysis pathway in the heart
Paper: Glucose Metabolism in Cardiac Hypertrophy and Heart Failure. Diem H. Tran, et al. J Am Heart Assoc. 2019 Jun 18;8(12):e012673. PMC6645632, F2

Caption: The glycolysis pathway in the heart. A series of enzymatic reactions of glycolysis convert glucose to pyruvate, which may be reduced to lactate or further catabolized by the TCA cycle. Glycolysis‐derived ATP plays a crucial role in maintaining the contractile function of the heart. The green arrow indicates activation of PFK1 by fructose 2,6‐biphosphate. ALT indicates alanine transaminase; fructose 1,6‐BP, fructose 1,6‐bisphosphate; fructose 2,6‐BP, fructose 2,6‐bisphosphate; fructose 6‐P, fructose 6‐phosphate; GAPDH, glyceraldehyde 3‐phosphate dehydrogenase; GLUT, glucose transporter; glyceraldehyde 3‐P, glyceraldehyde 3‐phosphate; HK, hexokinase; LDH, lactate dehydrogenase; PDH, pyruvate dehydrogenase; PFK, phosphofructokinase; PK, pyruvate kinase; TCA, tricarboxylic acid.
